MAPK14 (mitogen-activated protein kinase 14)
Signalling relations curated in SPIKE. Organism: Homo sapiens.

- Member of: p38 (family)
- Upstream: MAPKAPK2 activates (+) MAPK14 by physical interaction [White 2007, PMID 17395714]
- Upstream: ATM regulates (effect not stated) MAPK14 by phosphorylation [Matsuoka 2007, PMID 17525332]
- Upstream: MAPK14 activates (+) MAPK14 by phosphorylation [Salvador 2005, PMID 15735648]
- Upstream: DUSP1 inhibits (-) MAPK14 by dephosphorylation [Zakkar 2008, PMID 18723442]
- Upstream: MKK3/6 activates (+) MAPK14 by phosphorylation [Levi 1998, PMID 9626657] [Sheikh-Hamad 2004, PMID 15522988]
- Upstream: MAP2K3 activates (+) MAPK14 by phosphorylation [Maytin 2001, PMID 11426938]
- Upstream: GADD45A activates (+) MAPK14 by transcription regulation [Bulavin 2003, PMID 12748288]
- Downstream: MAPK14 activates (+) MAPKAPK2 by phosphorylation [Manke 2005, PMID 15629715] [Ben-Levy 1998, PMID 9768359]
- Downstream: MAPK14 inhibits (-) TIAL1 by phosphorylation [Reinhardt 2011, PMID 21173571]
- Downstream: MAPK14 activates (+) ZFP36 by phosphorylation [Ronkina 2010, PMID 20599781]
- Downstream: MAPK14 activates (+) MAPKAPK5 by phosphorylation [New 1998, PMID 9628874]
- Downstream: MAPK14 activates (+) PTGS1 by transcription regulation [Naor 2007, PMID 17138645]
- Downstream: MAPK14 activates (+) PTGS2 by transcription regulation [Naor 2007, PMID 17138645]
- Downstream: MAPK14 activates (+) MKNK2 by phosphorylation [Klann 2004, PMID 15550948]
- Downstream: MAPK14 activates (+) MKNK1 by dephosphorylation [Klann 2004, PMID 15550948]
- Downstream: MAPK14 activates (+) STAT4 by phosphorylation [Mittelstadt 2009, PMID 19324872]
- Downstream: MAPK14 activates (+) MAPK14 by phosphorylation [Salvador 2005, PMID 15735648]
- Downstream: MAPK14 inhibits (-) DDB2 by phosphorylation [Zhao 2008, PMID 18806262]
- Downstream: MAPK14 inhibits (-) CCND2 by phosphorylation [Kida 2007, PMID 17486076]
- Downstream: MAPK14 activates (+) ATF2 by phosphorylation [Mittelstadt 2009, PMID 19324872]
- Downstream: MAPK14 activates (+) SMAD3 by phosphorylation [Furukawa 2003, PMID 14512875]
- Downstream: MAPK14 activates (+) MEF2C by phosphorylation [Han 1997, PMID 9069290]
- Downstream: MAPK14 activates (+) FOS by phosphorylation [Roduit 2008, PMID 18253836]
- Downstream: MAPK14 inhibits (-) EGFR by phosphorylation [Adachi 2009, PMID 19138820]
- Downstream: MAPK14 inhibits (-) CDC25A by phosphorylation [Madlener 2009, PMID 19289404]
- Downstream: MAPK14 activates (+) USF1 by phosphorylation [Corre 2009, PMID 19389701]
- Downstream: MAPK14 inhibits (-) CDC25B by phosphorylation [Uchida 2009, PMID 19638579]
- Downstream: MAPK14 activates (+) ELK1 by phosphorylation [Stein 1997, PMID 9235954]
- Downstream: MAPK14 inhibits (-) MAPK1 by transcription regulation [Zhang 2001, PMID 11238443]
- Downstream: MAPK14 inhibits (-) MAPK3 by physical interaction [Zhang 2001, PMID 11238443]
- Downstream: MAPK14 activates (+) CK2 by phosphorylation, acting on CSNK2A1. The mechanism of activation is not clearly shown. [Kato 2003, PMID 14580335] [Hildesheim 2005, PMID 15649893]
- Downstream: MAPK14 inhibits (-) PKA (PRKA) by phosphorylation, acting on PRKACA [Hildesheim 2005, PMID 15649893]
- Downstream: MAPK14 activates (+) PPP1R15A by transcription regulation [Oh-Hashi 2001, PMID 11163539]
- Downstream: MAPK14 activates (+) GADD45A by transcription regulation [Oh-Hashi 2001, PMID 11163539]
- Downstream: MAPK14 activates (+) DDIT3 by phosphorylation [Oh-Hashi 2001, PMID 11163539] [Maytin 2001, PMID 11426938]
- Interacts with: BRF1 [PMID 16189514]; ROBO1 (Y2H) [PMID 20936779]; HTRA2 (IP) [PMID 16713569]; SMAD7 [PMID 12589052]; MEF2A (IP) [PMID 16189514]; ATF2 [PMID 17380123]; SUPT20H (Y2H) [PMID 16751104, 17145710]; DDIT3 (IP) [PMID 16189514]; PTPN7 (IP) [PMID 16189514]; RB1 [PMID 17380128]; GMFB (IP) [PMID 16189514]; DUSP16 (Y2H) [PMID 20936779]; DUSP4 (IP) [PMID 16189514]; DUSP1 (Y2H) [PMID 20936779]; KMT2C (Y2H) [PMID 20936779]; PML (IP) [PMID 16189514]; MAPK3 [PMID 12697810]; PKN1 (Y2H) [PMID 12761180, 17145710]; TLE5 (Y2H) [PMID 20936779]; MAPK1 [PMID 12697810]; CENPC (Y2H) [PMID 18624398]; ZFP36L1 (IP) [PMID 16189514]; COPB1 (IP) [PMID 16713569]; MIDEAS (Y2H) [PMID 20936779]; CCDC97 (Y2H) [PMID 20936779]
- Interacts with: ZNHIT1 (Y2H) [PMID 18624398]; DUSP10 (Y2H) [PMID 20936779]; RPS6KA4 (Y2H) [PMID 9792677, 17145710]; AIMP1 (IP) [PMID 16189514]; SPAG9 (IP) [PMID 16189514]; SNAPIN (Y2H) [PMID 18624398]; RPS6KA5 (Y2H) [PMID 20936779]; MKNK2 (Y2H) [PMID 20936779]; HIVEP1 (Y2H) [PMID 20936779]; CDC25C (IP) [PMID 16189514]; RMC1 (Y2H) [PMID 18624398]; NKTR (Y2H) [PMID 20936779]; COPS5 (IP) [PMID 16713569, 18624398]; GSTP1 (Y2H) [PMID 16636664, 17145710]; CSNK2A2 (IP) [PMID 16189514]; GRB2 (IP) [PMID 16189514]; EEF1A1 (Y2H) [PMID 18624398]; MEF2D (Y2H) [PMID 20936779]; MEF2C (IP) [PMID 16189514]; DYRK1B (IP) [PMID 16189514]; MAP2K6 (IP) [PMID 16189514, 17255949]; YY1AP1 (Y2H) [PMID 20936779]; MKNK1 (Y2H) [PMID 20936779]; MAPKAPK5 (Y2H) [PMID 20936779]; TCF20 (Y2H) [PMID 20936779]
- Interacts with: FLNA (Y2H) [PMID 20936779]; KLHL8 (IP) [PMID 16713569]; FKBP8 (IP) [PMID 16169070]; SPTBN1 (Y2H) [PMID 20936779]; NCOA3 [PMID 16456540]; ZNF142 (Y2H) [PMID 20936779]; CREB1 (IP) [PMID 16189514]; MAPKAPK3 (IP) [PMID 16189514]; MOB3B (Y2H) [PMID 20936779]; MAP2K3 (IP) [PMID 16189514, 17255949]; HGS (Y2H) [PMID 18624398]; LIMK1 [PMID 16456544]; HNF4A [PMID 17317687]; CCDC14 (Y2H) [PMID 20936779]; KRT18 (IP) [PMID 16189514]; PPP4R3A (Y2H) [PMID 20936779]; MAP2K1 [PMID 12697810]; INTS6L (Y2H) [PMID 20936779]; TAB1 (Y2H) [PMID 11847341]